Organism: Rattus norvegicus
Source: CORUM 5.0

Subunits:
1. Fkbp1b
2. Ppp1ca
3. Ppp2ca
4. Prkaca
5. Prkar2a
6. RATRYR2

Complex: RyR2 macromolecular complex